MNXR179601: RXN66-312-(NAD)

Reaction: NADH + O2 + 4beta-methylzymosterol-4alpha-carbaldehyde = 4beta-methylzymosterol-4alpha-carboxylate + NAD(+) + H2O
Mass and charge balanced.
Compounds:
- NADH (MNXM10; chebi:57945), C21H27N7O14P2, charge -2, SMILES NC(=O)C1=CN([C@@H]2O[C@H](COP(=O)([O-])OP(=O)([O-])OC[C@H]3O[C@@H](N4C=NC5=C4N=CN=C5N)[C@H](O)[C@@H]3O)[C@@H](O)[C@H]2O)C=CC1
- O2 (MNXM735438; chebi:15379), O2, charge 0, SMILES O=O
- 4beta-methylzymosterol-4alpha-carbaldehyde (MNXM739477; chebi:87287), C29H46O2, charge 0, SMILES CC(C)=CCC[C@@H](C)[C@H]1CC[C@H]2C3=C(CC[C@]12C)[C@@]1(C)CC[C@H](O)[C@@](C)(C=O)[C@@H]1CC3
- 4beta-methylzymosterol-4alpha-carboxylate (MNXM732410; chebi:64925), C29H45O3, charge -1, SMILES CC(C)=CCC[C@@H](C)[C@H]1CC[C@H]2C3=C(CC[C@]12C)[C@@]1(C)CC[C@H](O)[C@@](C)(C(=O)[O-])[C@@H]1CC3
- NAD(+) (MNXM8; chebi:57540), C21H26N7O14P2, charge -1, SMILES NC(=O)C1=CC=C[N+]([C@@H]2O[C@H](COP(=O)([O-])OP(=O)([O-])OC[C@H]3O[C@@H](N4C=NC5=C4N=CN=C5N)[C@H](O)[C@@H]3O)[C@@H](O)[C@H]2O)=C1
- H2O (WATER; mnx:WATER), H2O, charge 0, SMILES [H]O[H]
EC numbers: 1.14.13.72 (Transferred entry: 1.14.18.9)

The same reaction in each source database:
- ModelSEED rxn31038 (RXN66-312-(NAD); reac_1240): NADH + O2 + 4alpha-formyl-4beta-methyl-5alpha-cholesta-8,24-dien-3beta-ol = H2O + NAD + 4alpha-Methylzymosterol-4-carboxylate
- ModelSEED rxn37515 (RXN66-312.c.metaexp.NAD_NADH; RXN66-312-(NAD)): NADH + O2 + 4alpha-formyl-4beta-methyl-5alpha-cholesta-8,24-dien-3beta-ol = H2O + NAD + 4alpha-Methylzymosterol-4-carboxylate
- ModelSEED rxn37517 (RXN66-312.e.metaexp.NAD_NADH; RXN66-312-(NAD)): NADH + O2 + 4alpha-formyl-4beta-methyl-5alpha-cholesta-8,24-dien-3beta-ol = H2O + NAD + 4alpha-Methylzymosterol-4-carboxylate
- ModelSEED rxn37519 (RXN66-312.r.metaexp.NAD_NADH; RXN66-312-(NAD)): NADH + O2 + 4alpha-formyl-4beta-methyl-5alpha-cholesta-8,24-dien-3beta-ol = H2O + NAD + 4alpha-Methylzymosterol-4-carboxylate
